SENP2: pathway-derived functional interactions
Reactome functional interaction network. Organism: Homo sapiens.

- SENP2 acts on [catalysis] SUMO1, SUMO2, SUMO3.